Pathway figure: Mechanisms of Pi, Tf, Td, and Cr in AS
Paper: The Roles of Periodontal Bacteria in Atherosclerosis. Xiaofei Huang, et al. Int J Mol Sci. 2023 Aug;24(16). PMC10454115, F4
Possible Homo sapiens genes, matched automatically to the figure's text: TF, TLR2, TLR4

Caption: An overview of the mechanisms of Pi, Tf, Td, and Cr in AS. Td infection induces the secretion of IL-8 and MCP1 by ECs, promoting the adhesion and aggregation of monocytes towards the sub-endothelial space. Pi, Cr, and Tf can activate macrophages via the TLR2/4 signaling pathway, leading to increased production of inflammatory mediators. Additionally, Tf can also promote macrophage-derived foam cell formation induced by ox-LDL (drawn by Figdraw)
